# hsa-miR-452-5p

Organism: Homo sapiens
Source: DIANA-TarBase

Experimentally supported targets (89):
ACIN1 ADAM22 AGO3 ARID4B ARL6IP1 ASB1 ATP13A3 ATP2B1 BIRC2 BRWD1 C12orf76 CASP3 CCT4 CHCHD2 CLIP1 CLMP CREBZF DCP2 DMXL2 DOCK7 DUSP1 ECPAS ESCO1 EXOC5 FBXW11
FNDC3B GCN1 GLS HMGA2 HSPA9 INHBA IP6K2 IPO7 IQGAP1 JAK2 KLHL9 KPNA2 MAP4K4 MAPRE1 MMP2 MRPL35 MTCL1 MTUS1 NABP1 NFE2L1 NUCKS1 NUDCD3 NUP43 PCDH18 PIKFYVE
PPP1R12A PSMG2 RALBP1 RAN RBPJ RFLNB RGMB RPRD1B RPS16 SETD2 SLC20A1 SLC30A1 SLC4A4 SLC7A2 SMCR8 SMIM13 SON SPINK1 SPOPL SQOR SS18 ST8SIA3 SYNE1 TACO1 TBCD
TFG TMEM126A TMEM147 TP53INP1 TSC22D1 TTC3 UBA1 UBALD2 WDR1 WNK1 WNT5A ZBTB1 ZBTB38 ZNF445
